MNXR168180: tRNA pseudouridine(65) synthase

Reaction: uridine(65) in tRNA (MNXM1089907) = pseudouridine(65) in tRNA (MNXM1089908)
Not balanced or not checked.
Compounds:
- uridine(65) in tRNA (MNXM1089907; rheaG:10103)
- pseudouridine(65) in tRNA (MNXM1089908; rheaG:10104)
EC numbers: 5.4.99.26 (tRNA pseudouridine(65) synthase)

The same reaction in each source database:
- Rhea 42536: uridine(65) in tRNA = pseudouridine(65) in tRNA
